Text mining of the figure suggests these Homo sapiens genes: IL4R, KLRG1, CD4, ZAP70, LAT, CCL20, CCL3, TIGIT, CCL4, KLRK1, CXCL2, CXCL8, KLRF1, IFNG, NKG7, GZMB, CD28, LAG3, KLRC3, IL15RA, IL1RN, KLRC1, BCL2, TGFB1, BOLA1, TRAT1, IL7R, CD52, CD27, CTLA4, FAS, BTLA, GZMA, GZMK, TXK, LTB, IKZF2

Caption: Schematic representation of differentially expressed genes in memory CD4+ T cells from donors expressing HLA-DRB1 alleles. Illustration of dichotomous gene expression pattern in distinct CD4+CD69+ T cell subsets, including T naïve (TN, CCR7+CD45RA+), T central memory (TCM, CCR7+CD45RA-), T effector memory (TEM, CCR7-CD45RA-) and T effector (CCR7-CD45RA+) cells from Non-DERAA (Blue panel) and DERAA donors (Orange panel). TN CD4+CD69+ from non-DERAA donors exhibit upregulation of TNF-α and IFN-γ cytokines. Additionally, there is an upregulation of IL4R, STAT3, genes inhibiting T cell receptor (TCR) signaling pathway (TIGIT), suggesting potential regulatory roles, and chemotactic genes (CCL20, CCL3, CCL4, CXCL2 and CXCL8). In contrast, TN CD4+CD69+ cells from DERAA donors demonstrate upregulation of genes contributing to the TCR signaling pathway (TRAT1, PI3K), costimulatory molecule (CD28), and genes crucial for cellular differentiation (LTB, STAT1). TCM CD4+CD69+ cells from non-DERAA donors upregulate the expression of IL2RB, IL15RA and GZMB. These cells also show upregulate the expression of IL4R and gene inhibitors of the TCR signaling pathway (TIGIT and PD1). On the other hand, TCM CD4+CD69+ cells from DERAA donors upregulate characteristic genes of Th1 cells (STAT1, STAT4), cytotoxic markers (CD161, granzyme A) and crucial genes for TCR signaling (PI3K, AKT, ZAP70, and LAT). TEM and EC CD4+CD69 cells from non-DERAA donors express regulatory transcription factors (FOXP3, STAT3, STAT6, and IRF4). Both subsets also upregulate the expression of IL4R, KLRC3, BCL2, and BCL2A1, potentially contributing to regulatory and antiapoptotic response. Conversely, TEM and EC cells from DERAA donors downregulate IL4R and upregulate CTLA4, TBX21, and genes involved in cytotoxic processes (GZMA, GZMK, PRF1). In DERAA donors, TEM cells express CD27, CD28, PD1 and NF-кB, while EC cells upregulate FAS, BTLA, and IL18R
Paper: Self and parasite-derived peptides selected upon DERAA-bearing HLA-DRB1 alleles activate CD4+ T cells from Chagas cardiomyopathy patients and are associated with ventricular dysfunction. Thaiany G. Souza-Silva, et al. Front Immunol. 2025;16(NA). PMC12086171, F8
Pathway figure: Differentially expressed genes in memory CD4+ T cells from donors expressing HLA-DRB1 alleles
